30S ribosomal protein S11 (rpsK, PA4240)

Organism: Pseudomonas aeruginosa PAO1
Location: Outer Membrane Vesicle
General function: cellular protein metabolic process, translation
Specific function: structural constituent of ribosome